Pathway figure: EGFR roles in lung fibrosis
Paper: EGF receptor in organ development, tissue homeostasis and regeneration. Claudia Tito, et al. J Biomed Sci. 2025;32(NA). PMC11837477, F13
Candidate Homo sapiens genes, from OCR of the figure and alias matching: EGF, AREG, ADAM17, EGFR, PDK1

Caption: The EGFR roles in lung fibrosis. A–C EGFR role in lung injury: A Lung injury induces an upregulation of EGFR ligands such as EGF and AREG, that promote EGFR activation signalling leading to airway remodelling. Specifically, EGF-EGFR binding increases squamous metaplasia of basal cells and alters barrier integrity, due to suppression of tight junction. Moreover, EGF promotes EGFR degradation. AREG-EGFR binding induces hyperplasia of basal cells and mucous cell hyperplasia and stimulates expression of genes related to mucous differentiation. Furthermore, AREG leads to EGFR prolonged signal pathways due to EGFR recycling process on the plasma membrane. B Oxidative stress activates EGFR-PI3K-AKT signaling pathways, such as FOXO3A, that inhibits NF-κB, leading to the expression of several cytokines that favors lung inflammation. Moreover, AKT activation regulates cell survival. Altogether these events contribute to lung fibrosis development. C Oxidative stress induces the formation of IL-33-RACE-EGFR complex that favors the mucin secretion and globet cell differentiation in lung epithelium. D, E EGFR activation: D EGFR transactivation by TNF-α induces activation of caspase8/3-mediated apoptosis, leading to cell death. However, AREG-EGFR binding triggers EGFR phosphorylation, activating AKT signaling that inhibits apoptosis processes. E TGF-β increases the expression of AREG on lung fibroblasts via ADAM17, which promotes the ligand release. AREG-EGFR binding induces ERK, JNK and AP‐1 expression, promoting the expression of profibrotic and mesenchymal genes, such as α-smooth muscle actin, collagen 1-α1/α2, fibronectin and tenascin, involved in the ECM remodeling and in the EMT process
